Organism: Homo sapiens

Regulation collected from pathway and interaction resources:
FOXP3 (Forkhead box protein P3) regulates transcription of [this gene product] [HTRIdb; PMID 20554955]

Intercellular roles and location: intracellular

Target: PRDM12
Identifier: Q9H4Q4
Protein name: PR domain zinc finger protein 12